Caption: Proposed mechanism underlying the antidepressant-like effects of magnolol in chronic stress-induced depression. Chronic stress-associated elevation of corticosterone (CORT) and glucocorticoid receptor (GR) signaling promotes HDAC2-mediated epigenetic dysregulation and impaired synaptic plasticity. Magnolol counteracts these effects by modulating the CORT/GR/HDAC2 pathway and restoring expression of synaptic proteins, including neuroligin-1 (NLGN1) (Reproduced from Jiang et al. [18])
Paper: Displaced minds: ecologies of depression. Aila Akosua Kattner, et al. Biomed J. 2026 Jun;49(3). PMC13276135, F1
Pathway figure: Proposed mechanism underlying the antidepressant-like effects of magnolol in chronic stress-induced depression
